Organism: Ockelbo virus
EC: 2.1.1.-, 2.7.7.-, 3.4.22.-, 3.6.1.15, 3.6.1.74, 3.6.4.13, 3.2.2.-, 2.7.7.19, 2.7.7.48
Specific function: Inactive precursor of the viral replicase, which is activated by cleavages carried out by the viral protease nsP2.The early replication complex formed by the polyprotein P123 and nsP4 synthesizes minus-strand RNAs (By similarity). As soon P123 is cleaved into mature proteins, the plus-strand RNAs synthesis begins (By similarity).The early replication complex formed by the polyprotein P123' and nsP4 synthesizes minus-strand RNAs (Probable). Polyprotein P123' is a short-lived polyprotein that accumulates during early stage of infection (Probable). As soon P123' is cleaved into mature proteins, the plus-strand RNAs synthesis begins (Probable).Cytoplasmic capping enzyme that catalyzes two virus-specific reactions: methyltransferase and nsP1 guanylyltransferase (By similarity). mRNA-capping is necessary since all viral RNAs are synthesized in the cytoplasm, and host capping enzymes are restricted to the nucleus (Probable). The enzymatic reaction involves a covalent link between 7-methyl-GMP and nsP1, whereas eukaryotic capping enzymes form a covalent complex only with GMP (By similarity). nsP1 capping consists in the following reactions: GTP is first methylated into 7-methyl-GMP and then is covalently linked to nsP1 to form the m7GMp-nsP1 complex from which 7-methyl-GMP complex is transferred to the mRNA to create the cap structure (By similarity). NsP1 is needed for the initiation of the minus-strand RNAs synthesis (By similarity). Probably serves as a membrane anchor for the replication complex composed of nsP1-nsP4 (By similarity). Palmitoylated nsP1 is remodeling host cell cytoskeleton, and induces filopodium-like structure formation at the surface of the host cell (By similarity).Multifunctional protein whose N-terminus is part of the RNA polymerase complex and displays NTPase, RNA triphosphatase and helicase activities (By similarity). NTPase and RNA triphosphatase are involved in viral RNA capping and helicase keeps a check on the dsRNA replication intermediates (By similarity). The C-terminus harbors a protease that specifically cleaves the polyproteins and releases the mature proteins (By similarity). Required for the shutoff of minus-strand RNAs synthesis (By similarity). Specifically inhibits the host IFN response by promoting the nuclear export of host STAT1 (By similarity). Also inhibits host transcription by inducing rapid proteasome-dependent degradation of POLR2A, a catalytic subunit of the RNAPII complex (By similarity). The resulting inhibition of cellular protein synthesis serves to ensure maximal viral gene expression and to evade host immune response (By similarity).Seems to be essential for minus-strand RNAs and subgenomic 26S mRNAs synthesis (By similarity). Displays mono-ADP-ribosylhydrolase activity (Probable). ADP-ribosylation is a post-translational modification that controls various processes of the host cell and the virus probably needs to revert it for optimal viral replication (Probable). Binds proteins of FXR family and sequesters them into the viral RNA replication complexes thereby inhibiting the formation of host stress granules on viral mRNAs (Probable). The nsp3'-FXR complexes bind viral RNAs and probably orchestrate the assembly of viral replication complexes, thanks to the ability of FXR family members to self-assemble and bind DNA (Probable).Seems to be essential for minus-strand RNAs and subgenomic 26S mRNAs synthesis (By similarity). Displays mono-ADP-ribosylhydrolase activity (By similarity). ADP-ribosylation is a post-translantional modification that controls various processes of the host cell and the virus probably needs to revert it for optimal viral replication (By similarity). Binds proteins of G3BP family and sequesters them into the viral RNA replication complexes thereby inhibiting the formation of host stress granules on viral mRNAs (By similarity). The nsp3-G3BP complexes bind viral RNAs and probably orchestrate the assembly of viral replication complexes, thanks to the ability of G3BP family members to self-assemble and bind DNA (By similarity).RNA dependent RNA polymerase (By similarity). Replicates genomic and antigenomic RNA by recognizing replications specific signals. The early replication complex formed by the polyprotein P123 and nsP4 synthesizes minus-strand RNAs (By similarity). The late replication complex composed of fully processed nsP1-nsP4 is responsible for the production of genomic and subgenomic plus-strand RNAs (By similarity). The core catalytic domain of nsP4 also possesses terminal adenylyltransferase (TATase) activity that is probably involved in maintenance and repair of the poly(A) tail, an element required for replication of the viral genome (By similarity).
Domains: A1pp; (PF01661), RdRP_2 (PF00978), Viral_helicase1 (PF01443), Vmethyltransf (PF01660), Peptidase_C9 (PF01707)

Gene Ontology:
Biological process: transcription, DNA-dependent; viral RNA genome replication; 7-methylguanosine mRNA capping; suppression by virus of host RNA polymerase II activity
Cellular component: host cell filopodium; host cell plasma membrane; host cell nucleus; host cell cytoplasmic vesicle membrane; membrane
Molecular function: metal ion binding; RNA-directed RNA polymerase activity; polynucleotide 5'-phosphatase activity; cysteine-type peptidase activity; mRNA methyltransferase activity; polynucleotide adenylyltransferase activity; nucleoside-triphosphatase activity; RNA helicase activity; GTP binding; RNA binding; ATP binding

References:
PMID 1673813

Protein: Polyprotein P1234 (UniProt P27283, HMDBP12370); also called P1234, Non-structural polyprotein